# RutR regulon

Organism: Rhizobium sp. NGR234
Source: RegPrecise 3
Regulator type: Transcription factor
Regulation mode: repressor
Size: 16 genes in 6 operons
Method: comparative genomics reconstruction; positions are relative to the first gene's start codon

Regulated operons:
- pytM-pytN-pytO-pytQ. Site: CATTGACCAAGTGGTAAAAA at -62 (score 5.3). Genes: pytM (NGR_b02360): Predicted pyrimidine ABC transporter, substrate-binding protein; pytN (NGR_b02350): Predicted pyrimidine ABC transporter, ATP-binding protein; pytO (NGR_b02340): Predicted pyrimidine ABC transporter, permease protein 1; pytQ (NGR_b02330): Predicted pyrimidine ABC transporter, permease protein 2.
- pydX-pydA. Site: ATTTTACCGTTTGATAAAAA at -70 (score 5.8). Genes: pydX (NGR_c24760): Pyridine nucleotide-disulphide oxidoreductase associated with reductive pyrimidine catabolism; pydA (NGR_c24770): Dihydropyrimidine dehydrogenase [NADP+] (EC 1.3.1.2).
- pntD. Site: TTTTTACCATCCGAAAAATT at -159 (score 5.2). Genes: pntD (NGR_c35400): Predicted nucleoside ABC transporter, substrate-binding protein.
- pntA-pntB-pntC-cdd-deoD-deoA. Site: CTTATACCAAATGGTAAAAA at -78 (score 5.3). Genes: pntA (NGR_c34500): Predicted nucleoside ABC transporter, ATP-binding protein; pntB (NGR_c34510): Predicted nucleoside ABC transporter, permease protein 1; pntC (NGR_c34520): Predicted nucleoside ABC transporter, permease protein 2; cdd (NGR_c34530): Cytidine deaminase (EC 3.5.4.5); deoD (NGR_c34540): Purine nucleoside phosphorylase (EC 2.4.2.1); deoA (NGR_c34550): Thymidine phosphorylase (EC 2.4.2.4).
- pydC-pydB. Site: TGTTTACCAACCGGTCAAAT at -147 (score 5.5). Genes: pydC (NGR_c24830): Beta-ureidopropionase (EC 3.5.1.6); pydB (NGR_c24840): Dihydropyrimidinase (EC 3.5.2.2).
- rutR. Site: ATTTGACCGGTTGGTAAACA at -153 (score 5.7). Genes: rutR (NGR_c24820): Transcriptional regulator RutR of pyrimidine catabolism, TetR family.

Biological process: Pyrimidine utilization
Effector: Uracil
Regulator family: TetR
Regulator locus tag: NGR_c24820
Regulog: RutR - Rhizobiales
